Pathway figure: Trx1/p21Ras-ERK1/2 MAP kinases/PEA-15/Txnip compartmentalized signaling pathway is stimulated by nitrosative/oxidative stress and is associated with tumor development
Paper: Thioredoxin promotes survival signaling events under nitrosative/oxidative stress associated with cancer development. Hugo P. Monteiro, et al. Biomed J. 2017 Aug;40(4):189-199. PMC6136292, Fig. 2

Caption: The Trx1/p21Ras-ERK1/2 MAP kinases/PEA-15/Txnip compartmentalized signaling pathway is stimulated by nitrosative/oxidative stress and is associated with tumor development. (A) The Ras-Raf-MEK-ERK1/2 signaling axis is activated under nitrosative oxidative stress. Under these conditions expression of Akt is up regulated and expression of Txnip is down-regulated. Trx1 and the ERK1/2 MAP kinases migrate to the nuclear compartment. (B) Nuclear translocation of Trx1 and the ERK1/2 MAP kinases is prevented in three situations: (1) Cells pre-incubated with the MEK inhibitor PD98059; (2) Cells over-expressing the cytoplasmic anchor of ERK1/2 MAP kinases – PEA-15; (3) Cells over-expressing Txnip.
